nkd3 (ZFIN:ZDB-GENE-060503-63)
GO-CAM causal activity model. Organism: Danio rerio.

Annotated activities:
- nkd3 acts causally upstream of or within Kupffer's vesicle development [mutant phenotype: PMID 20858476]